Mtap1b: innate immunity interactions
Curated in InnateDB. Organism: Mus musculus.

- Gm10284 physically interacts with Mtap1b (physical interaction). mass spectrometry studies of complexes, brain, PMID 17521179